Reaction: 2-Acyl-sn-glycero-3-phosphoglycerol (n-C16:1) (MNXM3453) + Cis-hexadec-9-enoyl-[acyl-carrier protein] (n-C16:1) (MNXM89949) = Phosphatidylglycerol (dihexadec-9-enoyl, n-C16:1) (MNXM739991) + acyl carrier protein
Not balanced or not checked.

The same reaction in each source database:
- BiGG: Acyl carrier protein + Phosphatidylglycerol (dihexadec-9-enoyl, n-C16:1) = 2-Acyl-sn-glycero-3-phosphoglycerol (n-C16:1) + Cis-hexadec-9-enoyl-[acyl-carrier protein] (n-C16:1)

Names: 2 acyl acyl carrier protein glycerophospho glycerol acyltransferase n C160

Source identifiers: BiGG 2AACLPGT161
MetaNetX MNXR153848
